MNXR172186: 3',5'-nucleoside bisphosphate phosphatase

Reaction: Uridine bisphosphate (MNXM1099665) + H2O (WATER) = UMP (MNXM1104823) + phosphate (MNXM9)
Not balanced or not checked.
EC numbers: 3.1.3.97 (3',5'-nucleoside bisphosphate phosphatase)

The same reaction in each source database:
- SABIO-RK 14297: H2O + Uridine bisphosphate = Phosphate + UMP
